Possible Homo sapiens genes, matched automatically to the figure's text: PLG, ANKRD1, GATA4, TIMP2, NUCLEOLIN, SCX, LOXL1, IGFBP6, KIF6, NOTCH4, SMAD3, BAX

Caption: Schematic diagram showing the pathological cardiac functions of ANKRD1 in relation to hypertrophy, fibrosis and apoptosis. Hypertrophic stress response: Pressure overload rapidly increases the expression of cardiac ANKRD1 and inhibits the ERK and TGF-β/Smad pathways, leading to the attenuation of hypertrophy. This is thought to be an adaptive and protective response. Conversely, increase in ANKRD1 also exacerbates pathological cardiac remodeling through activation of the calcineurin/NFAT pathway, a signaling pathway known to have an important role in cardiac hypertrophy. Hence, the role of ANKRD1 in cardiac hypertrophy is still controversial; Fibrosis: Nuclear ANKRD1 interacts with nucleolin and hinders the binding of positive transcriptional activators to the AP-1 promoter site, thus inhibiting transcription of the Mmp13 gene. This limits the expression of MMP13 to within appropriate physiological levels to enable successful tissue repair. On the other hand, expression of Ankrd1 is increased in plasminogen activator inhibitor-1 knockout mouse. This in turn induces the elevation of Egr1 which is associated with cardiac fibrosis. In addition, the concomitant upregulation of several genes involved in pro-fibrotic responses including Ankrd1 also leads to the development of cardiac fibrosis; Apoptosis: Hypoxia-induced up-regulation of GADD153 leads to a decrease in ANKRD1 expression which has been shown to cause apoptotic cell death. ANKRD1 also acts as a co-factor of the transcription factor GATA-4 to induce anti-apoptotic Bcl2 gene expression. These results support the role of ANKRD1 as an anti-apoptotic factor. Conversely, it has also been reported in hearts stimulated with either angiotensin II or challenged by pressure overload that overexpression of ANKRD1 led to an increase in cardiomyocyte apoptosis, indicating that ANKRD1 could also have pro-apoptotic properties. Hence, ANKRD1 seems to be able to either enhance or inhibit apoptosis under different conditions, depending on the type of pathological stimuli. Black arrows indicate the downstream effect. Red arrows indicate an increase or decrease in expression or phosphorylation of the protein. Inhibition of downstream effect is indicated by two red lines drawn across a black arrow. Yellow-circled P indicates phosphorylation. ANKRD1, ankyrin repeat domain 1; AP-1, activator protein 1; Bcl2, B-cell lymphoma 2; Egr1, early growth response gene 1; ERK, extracellular signal–regulated kinase; GADD153, growth arrest and DNA damage 153; GATA-4, GATA binding protein 4; Igfbp6, insulin-like growth factor binding protein 6; Klf6, kruppel like factor 6; Loxl1, lysyl oxidase like 1; MEK, mitogen-activated protein kinase kinase; Mmp13, matrix metalloproteinase 13; NFAT, nuclear factor of activated T-cells; Scx, scleraxis basic helix-loop-helix transcription factor; Smad, mothers against decapentaplegic homolog; TGF-β, transforming growth factor β; Timp2, tissue inhibitor of metalloproteinase 2.
Paper: Ankyrin Repeat Domain 1 Protein: A Functionally Pleiotropic Protein with Cardiac Biomarker Potential. Samantha S. M. Ling, et al. Int J Mol Sci. 2017 Jul;18(7):1362. PMC5535855, Figure 3
Pathway figure: Schematic diagram showing the pathological cardiac functions of ANKRD1 in relation to hypertrophy, fibrosis and apoptosis
